Pathway figure: Schematic of the formation of a hypoxic environment and the potential targeting of this microenvironment with HAPs
Paper: Combating pancreatic cancer with PI3K pathway inhibitors in the era of personalised medicine. James RW Conway, et al. Gut. 2019 Apr;68(4):742-758. PMC6580874, F4
Possible Homo sapiens genes, matched automatically to the figure's text: PIK3R6, PIK3CG, PIK3CB, PIK3R5, PIK3R4, PIK3CA, PIK3R3, PIK3CD

Caption: Schematic of the formation of a hypoxic environment and the potential targeting of this microenvironment with HAPs. RBCs transport oxygen through the blood vasculature, and hypoxia forms when this diffusion-limited process delivers insufficient oxygen to cells distant to the vasculature (blue cells). The extreme case of anoxia (grey cells) regularly results in necrotic cell death. HAPs take advantage of the hypoxic environment of tumours to deliver cytotoxic compounds to these tumour regions, where the prodrug is either enzymatically cleaved by the cells metabolic machinery or undergoes a conformational change in response to the low oxygen partial pressure. HAPs, hypoxia-activated prodrugs; RBCs, red blood cells.
